N-Nitrosodi-n-butylamine
KEGG compound C19277
Also called: N,N-Dibutylnitrosoamine

Properties:
* Formula: C8H18N2O
* Exact mass: 158.1419
* Mol weight: 158.24

Cross-references:
* CAS: 924-16-3
* PubChem: 124489949
* ChEBI: 82356
